Organism: Homo sapiens
Source: PhosphoSitePlus kinase-substrate dataset
Notation: residue and position, then seven residues on each side, with modifiable residues in lower case

Substrates (1):
- GNAQ (G protein subunit alpha q): S53 GTGEsGksTFIKQMR in G-alpha (in vivo, bacteria kinase)

Kinase: PYV0001
